Possible Homo sapiens genes, matched automatically to the figure's text: CDT1, RHOA, ORC1, WEE1

Caption: Working model. Inhibition of neddylation pathway with MLN4924 suppresses angiogenesis by inducing cullin deneddylation, CRL inactivation and accumulation of CRL substrates that impairs migration, proliferation and survival of vascular endothelial cells. Genetic inactivation of CRL via ROC1/RBX1 siRNA silencing recapitulates the antiangiogenic effect of MLN4924. N8, Nedd8; SR, substrate receptor; DDR, DNA damage response
Paper: Suppression of tumor angiogenesis by targeting the protein neddylation pathway. W-T Yao, et al. Cell Death Dis. 2014 Feb;5(2):e1059. PMC3944239, F8
Pathway figure: Working model
